# phlorizin synthase
EC 2.4.1.357
Class: Transferases > Glycosyltransferases > Hexosyltransferases
Systematic name: UDP-alpha-D-glucose:phloretin 2'-O-D-glucosyltransferase
Also called: MdPGT1: P2'GT

## Reaction
UDP-alpha-D-glucose + phloretin = UDP + phlorizin

## Reactions in KEGG
UDP-glucose + Phloretin <=> UDP + Phlorizin (R12088)

## Substrates
UDP-alpha-D-glucose; phloretin

## Products
UDP; phlorizin

## Pathways
Flavonoid biosynthesis (map00941)
Biosynthesis of secondary metabolites (map01110)

## Comment
Isolated from Malus X domestica (apple). Phlorizin inhibits sodium-linked glucose transporters. It gives the characteristic flavour of apples and cider.

## Orthologs
phlorizin synthase (PGT1, K22845)

## History
EC 2.4.1.357 created 2018

## References
Jugde H et al. Isolation and characterization of a novel glycosyltransferase that converts phloretin to phlorizin, a potent antioxidant in apple. FEBS J 275:3804-14 (2008) PMID:18573104
Yahyaa M et al. Identification and characterization of UDP-glucose:Phloretin 4'-O-glycosyltransferase from Malus x domestica Borkh. Phytochemistry 130:47-55 (2016) PMID:27316677
